S(alpha)-methyl-6-(2-quinolinylmethoxy)-2-naphthaleneacetic acid
Homo sapiens, Comparative Toxicogenomics Database, MeSH C067525

S(alpha)-methyl-6-(2-quinolinylmethoxy)-2-naphthaleneacetic acid results in decreased activity of protein:
- ALOX5 (PMID 8113982)
